# GCN4 regulon (part 10 of 13)

Organism: Saccharomyces cerevisiae S288c
Source: YEASTRACT+
Targets: 6617 genes: 1210 with DNA binding evidence, 6584 with expression evidence, 1177 with both
Sign: positive means that the factor raises the gene's expression

SCS7, FCP1, CAT8, RIT1, NGL2, HAS1, LCB1, ATM1, SCW10, PSE1, NIP1, UPA2, ELP6, DIA1, FET4, YMR320W, PFA3, EMW1, KRI1, RPS19B, RPL18B, TRF5, CLA4, RIM21, PUS4,
CAF40, POP3, ERG24, MET2, ALP1, BSC4, LYP1, PDR17, ORC5, FOL1, RTC4, RPA49, SUI1, KEX2, SIN4, CSL4, JJJ1, CNM67, SQS1, SSU72, MER1, PSY2, GCR2, CHS1, DUG3,
YNL190W, SWT21, UBP10, IPI3, RPS3, NOP13, IBD2, RIA1, CBK1, PGA1, GIM3, INN1, RPC31, ALF1, AAH1, THO2, KRE33, NCS2, MLS1, RPC19, DBP2, CYB5, NOP15, INP52, RPS7B,
EOS1, MKS1, IMP4, MLF3, FKH2, RPL9B, GCD10, NOP2, OCA2, MSG5, COX5A, BOP3, GPI15, BCL1, SIW14, KTR5, CRZ1, EFM6, FAP1, RCM1, HDA1, ARK1, IDP3, PET8, RLP7,
DOM34, CIT1, URK1, PHO91, YNR014W, SMM1, ARE2, YNR021W, MPP6, SEC12, BUD17, CPR8, ZNG1, DBP6, ZRG17, MVD1, AGA1, TRM112, YNR048W, ESF2, HOL1, PUL4, YNR065C, SPT20, PSF3,
NOP8, RRP40, PPM2, CDC33, BSC6, PFK27, GAS4, ALR1, YGK3, RPL25, MDH2, TRM13, TRM11, HRP1, PAP2, WSC3, SDD3, RFC4, TRM10, YPQ1, REX4, BRX1, MDM20, THP1, RIB2,
PRS5, YOL057W, SPE2, NTG2, NOP12, RPS15, RPP2A, YOL029C, YAP7, TSR4, DIS3, TAT2, CMK2, IRC10, YOL014W, HRD1, PLB3, RCL1, IZH2, PHO80, RRP6, YSP3, UTP23, TSR3, TIR4,
TIR2, YOR012W, HST3, HMS1, EXO1, AKR2, HIR2, DBP5, STD1, ETT1, NOB1, ASE1, SLD7, YOR062C, RPL3, YNG1, ALG8, GYP1, SKI7, RTS2, BUD21, ATX2, DIA2, TGL5, TMA46,
ECM3, ARF3, RKI1, RPS7A, YOR097C, NUP1, RAS1, PIN2, VAM3, RGS2, CEX1, RPO31, RTC5, RIO1, RGA1, AFI1, EFT1, SIA1, THI80, PNO1, PDR5, SLP1, MTR10, YRR1, SWT1,
GLN4, MED4, DCI1, NOC2, RET1, PTP2, STE4, SPR2, RFC1, STE13, RPB8, MKK1, RPL33B, YOR238W, SSP2, PUS7, ESA1, ENV9, TMA16, SEC63, GCD1, GPN2, DSE3, PAC1, VPH1,
FSF1, YTM1, TPO4, MOD5, CAF20, PLP2, RRP36, YPK9, RRS1, YOR296W, BUD7, ISW2, RRG7, MCH5, SLY41, NOP58, SPS4, SFG1, FAA1, SNC2, PDR10, YOR338W, RPA43, RPA190, YOR342C,
YOR343C, TYE7, REV1, CIN1, MEK1, SOG2, GDS1, VTS1, PDE2, PRT1, RPS12, NDD1, ATF1, AMF1, FRE3, FIT3, YOR385W, YOR389W, FEX1, FEX2, DIM1, KEL3, APM1, HFI1, RPL36B,
GAL4, RBD2, YPL245W, HUT1, SRP68, IQG1, YAR1, SUI3, RVB2, NSL1, NEW1, FLC1, RPL1A, BMS1, NIP7, TYW1, HRR25, YIG1, CSM4, APL5, RSA1, PRM3, GUP2, RTT10, CTI6,
PPQ1, TRE1, NIP100, MEX67, YPL162C, PRM4, PPT2, NOP53, POC4, RPL33A, RPL5, NAN1, KAP120, TFB2, PEX25, YPL108W, SYH1, ELP4, EEB1, NOG1, PDR12, MNN9, DIG1, NOP4, SSN3,
MRX11, MET31, EGD1, SVL3, TRM44, SKS1, YPL025C, RMI1, MET12, VTC3, SWI1, RRP12, TAF3, HAT1, SUT2, RPA135, YPR014C, TIF6, MCM4, ATP20, YPR027C, TIF5, THP3, MCM16, MAK3,
SMK1, ARO7, FCY1, YPR063C, YPR064W, ROX1, SPE3, MED1, YPR071W, YPR078C, MRL1, TEF1, SUA7, RDS3, SYT1, SNT309, RPC40, MRD1, ALE2, HOB2, MRI1, CLB2, THI22, AXL1, NAT3,
RRP9, RRP15, NOC4, SUE1, URN1, TDA6, TIF3, JIP5, PZF1, RPC82, BIO6, ECM1, CNE1, FLC2, PTA1, CDC24, CLN3, RBG1, POP5, PRP45, MYO4, MAK16, FUN26, ATS1, FUN30,
EFB1, NUP60, SWD1, BUD14, YAT1, MRX3, ROX3, RPL32, AVT5, RPL23A, BOI1, CDC27, ALG3, YBL081W, NUP170, SSA3, AAR2, RPS8A, YBL071C, AST1, PRS4, UBP13, SEF1, SKT5, YEL1,
YBL055C, PIN4, FUI1, URA7, YBL028C, RRN10, NCL1, MCM2, RFT1, RRN6, LDB7, UTP20, RER2, GPI18, RCR1, KAP104, GAL10, GAL1, FUR4, CHS3, OLA1, RKM3, RPL4A, HMT1, RPS11B,
PRP6, MUM2, ORC2, TRM7, NRG2, TAT1, PFF1, RPG1, TEC1, MIS1, RFC5, KHA1, DPB11, EXO70, IML2, PRY3, ICS3, NET1, UTP18, NUP82, IRC8, MTR4, GYP6, HCA4, VPS53,
YKR104W, SDC25, YSF3, ADF1, YER145C-A, YMR008C-A, YIL082W

RNA-seq analysis - WT vs TF Deletion (indirect evidence; Srinivasan 2020, PMID 33378328). Strain CEN.PK. Condition: Cells were cultivated at 30°C in deWned yeast media (Difco) supplemented with amino acids and ethanol (3%) or glucose (2%) as carbon sources. Genes positively regulated (1646):
YBR096W, YMC2, CMD1, YSA1, LYS2, CBP6, MRPL36, TPS1, VMA2, AGP2, YBR137W, ATG42, IRA1, ADH5, MRPS9, RTC2, ARA1, TOS1, TYR1, SSE2, NPL4, UMP1, ECM31, EHT1, FZO1,
MBA1, PGI1, LDH1, NGR1, MET8, SDS24, PDB1, MCX1, ROT2, OM14, SWC5, PBP2, ARC40, VVS1, ALG7, GPX2, ISW1, HIS7, ARO4, MRPS5, MTC4, RCF3, RIB5, RGD1, MIC12,
MRPL37, SDH8, HSM3, UBX7, RIF1, DPB3, SAF1, MRPL27, YBR284W, HAB1, APE3, MAL31, CHA1, MRC1, PRD1, APA1, KTA1, POF1, MGR1, PDI1, GLK1, GID7, ATG22, GRX1, LSB5,
HIS4, RNQ1, HBN1, AGP1, KCC4, NFS1, ILV6, STP22, MRPL32, YCP4, ADP1, PGK1, YCR023C, SLM5, RIM1, SYP1, IMG1, THR4, SED4, CPR4, IMG2, SOL2, ERS1, FUB1, PTC6,
AHC2, TRX3, TUP1, YCR085W, CSM1, ABP1, FIG2, KIN82, ADY3, GUD1, AIM6, PTP1, HO, FMP45, TIM22, GDH2, PRR2, YCX1, RTN2, MRPL11, MGT1, GGC1, ASF2, SEC31, SNF3,
VMA1, MRX19, PCL9, DLD2, UGA3, UGX2, SFA1, CDC9, DMO2, CMR1, ATG9, RPN5, COP1, YDL144C, ARF2, RDI1, CDC53, CDC48, YDL124W, YFH1, IWR1, TMA17, MSS2, QRI7, QRI1,
POL3, DUN1, GET3, BUG1, RPN6, PMT5, UBX3, YDL086W, NDE2, MDH3, YET3, IDP1, PEX19, PSA1, MCH1, PBP4, SLC1, KNH1, NPC2, FAD1, MTF2, SLM3, ARP2, MRX9, RTK1,
DIA3, GPD1, GPM2, OSH2, ERP3, GRX6, APC11, RPT2, ATP16, MCD1, NTH1, SNQ2, GCV1, ATG31, MIX14, PST2, MRH1, LYS14, ARO3, EHD3, KRS1, RSM10, BAP3, TPI1, PST1,
TGL2, UBC5, YDR061W, AIM7, DOS2, RAD55, PET100, VPS41, VTC5, UBC13, MSH6, BMH2, TVP15, TMS1, TMN2, TRS85, PDS1, MRX14, MRPL1, KIN1, INO2, YDR124W, SWF1, ARO1, YDR133C,
KGD2, NUM1, CPR1, HOM2, CWC15, CDC37, RSM24, UBC1, SDH4, CSN9, NVJ3, CCT6, MSS116, CBS2, SPC19, COQ4, AHA1, ADR1, HTB1, COX20, LYS4, FMN1, MRPL7, AMD2, PEX5,
YDR248C, CHL4, HSP78, YDR262W, MSW1, GLO2, YDR274C, MRX10, MGP12, INM2, MHR1, ATP5, GPI11, CPR5, PFU1, PIB1, IPK1, OMS1, MRPL35, SKP1, PEX3, UBX5, MRPS28, YDR341C, SVF1,
MRP1, TRR1, TRP4, GGA1, TFC6, YPR1, FRQ1, BCS1, ARO10, YRA1, COI1, NKP1, MUS81, CIN10, RVS167, SHE9, RPT3, URH1, MRP20, DYN2, SNX41, RPN9, CYM1, NPL3, PPN1,
TSA2, NHX1, MRPL28, UGO1, YDR476C, SNF1, DIG2, PHO8, VPS60, RIB3, PAC11, IZH1, MZM1, RSM28, ITR1, SAM2, GIN4, SMT3, SDH7, EMI1, SLF1, EMI2, GRH1, EUG1, FPR2,
CAB1, HSP31, YDR541C, AVT2, CAN1, CIN8, PRB1, AFG1, VMA8, RML2, FRD1, GLY1, YEF1, CYC7, UTR4, RAD23, SPF1, BUD16, GTT3, UBC8, GLC3, GCN4, IRC22, MNN1, PMI40,
FMP52, YER010C, PRE1, HEM14, AFG3, RPN3, PRO3, YAT2, CHO1, GAL83, CHZ1, YPT31, ZRG8, PHM8, HVG1, GLN3, MXR1, SAH1, ERG28, CAJ1, RSM18, HOM3, PIC2, HIS1, HMF1,
PET117, CEM1, GPP2, THO1, RGI1, ARG56, RNR1, ALD5, ICP55, YER079W, AIM9, SER3, ILV1, AIM10, PTC2, TRP2, MET6, PUP3, RAD51, AST2, SSA4, RTT105, AVT6, SCS2, YER121W,
YCK3, VFA1, RTR1, COX15, MAG1, DDI1, OXA1, GCG1, DNF1, ADK2, TMT1, BMH1, PDA1, FMP10, SNZ3, AQY3, FMP32, OTU1, LAM5, FET5, ACT1, YPT1, TUB2, RPO41, AGX1,
CAK1, CAF16, GAT1, YFL019C, LPD1, MDJ1, HSP12, WWM1, SMC1, BLM10, SEC4, YPI1, RPN11, YFH7, UBP6, MIC19, IGD1, CSS2, HIS2, ECO1, ERJ5, DUG1, MRX20, CNN1, BNA6,
KGD4, PRE4, RET2, RPN12, HXK1, IRC7, RMR1, ANK1, MTO1, SAP4, VID30, MTC3, SDT1, COG1, NIF3, MDM34, SIP2, SPT16, YGL204C, ARO8, EMP24, YIP4, DSD1, TPN1, STR3,
MND1, GTS1, ATG1, XRN1, RAD54, ARI1, AMS1, LYS5, PEX14, ARO2, MRF1, HUL5, SEC27, RSM23, MET13, NAB2, GPG1, COQ8, YGL118C, ARO5, SNF4, YGL114W, RMD9, VPS73, SEH1,
TOS8, VPS45, SPC105, MMS2, GUP1, HNM1, MNP1, SGF73, ALG2, MRH4, DUO1, PKP2, SDS23, RPT6, ALG13, HEM2, PNC1, CWH41, TRP5, PGD1, PIB2, JAC1, PDR1, ERG4, SCL1,
LEU1, PMC1, TFG2, NMA2, YGR017W, UGA1, DPC29, MSP1, ERV1, GSC2, ORM1, NQM1, RME1, TFC4, UFD1, FMP48, MCO32, MUP1, ADE6, COX18, VHT1, MRPL25, TWF1, TOM20, MRP13,
PIL1, CTT1, VAS1, ESP1, TEL2, PCP1, GTF1, CLB1, CLD1, YGR111W, SHY1, ASN2, PHB1, PRE9, VPS62, NAT2, CCM1, YGR153W, GTO1, CYS4, CHO2, RTS3, MRPS35, CLC1, MSM1,
YIP1, CBP4, PBP1, RNR4, TIM13, UBR1, TYS1, BUB1, CRH1, HIP1, PDX1, XKS1, FYV8, SNG1, PMT6, YGR201C, PCT1, YCH1, ADE3, CIR1, TRX2, RSM27, MRPL9, TOS2, PET54,
SMI1, PHB2, NAS6, MIC26, KEL2, PEX21, PFK1, LSC2, SOL4, PUP2, ENO1, COQ6, GND2, MTM1, RAD2, FOL2, HUA1, RNH70, CAB4, YOR1, BGL2, ERV29, MAL13, MAL11, CBP2,
MUP3, SBP1, GOS1, ECM29, WSC4, RIM101, YHL008C, YHL005C, MRP4, OSH7, STP2, SOD2, TDA3, DIA4, YSC84, ARG4, DED81, MAS2, THR1, RPN1, DAP2, YHI9, PUT2, RRF1, VMA10,
CPR2, FYV4, VMA22, PAN5, HTD2, QNS1, PPE1, PTC7, SAM35, NAM8, RTC3, YNG2, MSR1, KIC1, GRE3, TRR2, GGA2, CTM1, ERP5, YHR112C, APE4, COX23, TOM71, LSM12, CIA2,
ARP1, IGO2, ARO9, YHR138C, CRP1, MRPL6, PEX28, SPO16, RTT107, TDA11, PEX18, YAP1801, MPC2, SOL3, CDC23, MTG2, SPC97, ENO2, OYE2, YHR180W, GND1, MDM31, NVJ1, AIM18, RPN10,
SMN1, CSS1, YIL165C, NIT1, SUC2, COA1, UBP7, GUT2, VPR1, ATG32, AXL2, TPM2, OM45, KGD1, AYR1, SIM1, RPI1, HIS5, SDP1, HOS4, SEC24, PFK26, YIL102C, XBP1, YIL100W,
SGA1, FMC1, LYS12, RSM25, AVT7, AIM19, YIL086C, CAB2, YIL059C, VID28, BAR1, YIL014C-A, TIR3, DOT5, NAS2, CFD1, AIM21, IST3, PAN1, EGH1, MET28, MRS1, INA22, DCG1, DAL3,
LYS1, IRC24, HYR1, GTT1, REE1, PEX2, NCE101, ACO2, MBB1, ELO1, ATG36, GON7, ATP12, RFA3, CPS1, ERG20, YJL163C, FMP33, CIS3, SNA3, TIM17, YAK1, GLG2, AIM23, URA2,
ASF1, MDV1, PAM16, MEF2, PHS1, MRPL49, RNR2, BBC1, CCT8, CYR1, COX16, PRE3, MHO1, ILV3, BNA1, RBH2, RAV1, PET191, RAD26, VPS55, SSC1, UTR1, ISY1, CDC8, PTK2,
ARP3, OPI3, MOG1, CDC11, AIM24, EAF6, TMH11, YJR096W, YUH1, AIM25, RSM26, SOD1, CPA2, PXP2, NNF1, RSM7, STE24, ILM1, ATP2, IBA57, ENT3, STR2, MNS1, XPT1, MET5,
IML1, HOM6, YJR142W, BAT2, YJR154W, AAD10, SOR1, SRY1, OXP1, TRP3, UBA1, CBT1, EMC3, ADD66, EAP1, PTK1, YKT6, MIA40, MST1, SDS22, ACP1, FAS1, STE3, MRPL38, MRP49,
MCD4, PIR3, ELF1, APE2, RSM22, GPM1, NNR2, MCR1, SDH1, RPT1, MRP8, SDH3, MRPL31, CMC1, OCT1, PGM1, YPK1, OAC1, SBA1, APN1, RAD27, YKL107W, APE1, HSL1, CWP1,
YKL091C, MIF2, CYT2, MDH1, HOT13, VMA5, STB6, YKL069W, YNK1, YKL066W, YET1, FBA1, DEF1, CSE4, PRI2, UGP1, TUL1, YKL033W-A, YKL031W, MAE1, GPX1, SKA1, CDC16, ATP7, PUT3,
ARC19, CAP1, MRP17, DID4, VPS1, OSH6, MRPL13, FPT1, YPT52, YKR018C, VPS51, DID2, SPC34, GAP1, PLN1, FMP46, GLG1, OAF3, PAM17, CCP1, GPT2, MET1, YKR070W, DRE2, ECM4,
MSA2, MTD1, MRPL20, BAS1, SIR1, YCT1, YLL054C, COF1, YBT1, RNP1, SDH2, VPS13, UBI4, GPI13, FRA1, HSP104, SSA2, POM33, HIF1, SPA2, KNS1, DPS1, DNM1, PAM18, LOT6,
BRE2, UBR2, SNF7, AAT2, RAD5, NFG1, TRX1, PDC1, STU2, MLO50, EMA19, NRS1, SHM2, MEF1, XYL2, FMP25, SIC1, EMP46, ALT1, XDJ1, NYV1, CDC45, AHP1, HOG1, CFT2,
TML25, YLR126C, USB1, CKI1, PDC5, SLS1, GID11, YLR152C, YLR161W, MAS1, UPS2, TFS1, SAM1, TOS4, ATG26, PEX13, UPS1, NMT1, PBA1, COQ9, MSS51, QRI5, PNP1, ATG38, CPR6,
COA4, MSC3, CDC42, BNA5, TOP3, LIP2, CSC1, SYM1, CQD2, YLR257W, GSY2, HSP60, SEC22, DCS1, YCS4, RSO55, GUF1, COQ11, ECM38, EXG1, HRI1, YLR302C, MET17, ACO1, ATG39,
MRPL15, PEX30, VRP1, YLR345W, CIS1, DIC1, NIT3, TAL1, ILV5, ATG33, ADE13, STE11, SSQ1, ARC18, SEC61, CSR1, CTF3, NAM2, SMC6, REH1, CCW14, CTR3, URA4, RPN13, ATG17,
CRN1, CAR2, MRPL4, HMG2, YML131W, MSC1, PHO84, ATR1, COQ5, CUE4, TSL1, TAF13, VPS9, PRE8, ALO1, TUB1, CFF1, CPR3, WAR1, TCB3, DAK1, POB3, ITT1, AIM32, RSE1,
GSF2, SRC1, RAD52, RCF1, TSA1, ERV25, ERG6, YAP1, GLO1, YPT7, MIX17, AIM34, PLB2, CLU1, STB4, FMS1, MRPL3, CSI1, PEX12, YMR027W, EIS1, YET2, ARA2, CSM3, STV1,
SAM37, ARG7, SOV1, UBX4, ABF2, PDS5, CTF18, ADH3, SEG1, YTA12, YMR090W, AIP1, CTF13, SNO1, SNZ1, ATP25, YMR099C, PGM2, YKU80, SPG4, ILV2, HFD1, MGR3, ADE17, DPI35,
REC114, GID8, RIM11, FDO1, YIM1, AIM36, MRPS8, MME1, DDR48, FPY1, YMR181C, SSO2, ADD37, HSC82, MRPS17, GCV2, SGS1, SPG5, MRPL24, ICY1, YMR196W, VTI1, CLN1, TOM40, GAS3,
ESC1, ORA1, MTF1, COA6, GAD1, GTO3, MLO1, PET111, TPS3, YMR262W, PPA2, URA10, DSK2, PRM15, ATR2, DSS1, ABZ2, HER2, PRC1, LIP1, ADE4, YME2, UBP15, GLC8, TGL3,
PRE5, YMR315W, ADH6, PEX6, VNX1, ATP11, SKP2, ZIM17, STB1, MCK1, MRPS18, BXI1, TOS6, MRX6, MRPL10, HCH1, GOR1, TOF1, SEC2, IST1, YIF1, POL2, SIP3, MRPL17, ZWF1,
NAR1, LAP3, YTP1, URE2, POP1, ADE12, IES2, RRG9, VID27, YNL208W, SPS19, NNR1, YNL195C, YNL194C, MRPL19, NPR1, PBR1, RHO5, YNL179C, MRPL22, MDG1, APC1, PSD1, FMP41, SKO1,
BNI5, YGP1, CUZ1, PGA2, MEP2, SRV2, NAM9, FPR1, FYV6, TOM22, NRK1, SPC98, ESBP6, MRP35, TOM70, DMA2, YNL115C, LEU4, MET4, POL1, MIC27, RAS2, APP1, YPT53, SNN1,
END3, SAL1, PMS1, SWS2, TPM1, MSK1, LAT1, YDJ1, POR1, SFB2, YNL046W, COG6, YNL040W, IDH1, NCE103, SAM50, HEF3, SIS1, MRP7, HRB1, ATG3, LRO1, NRM1, ACC1, ATP23,
MRPL50, ABZ1, SOL1, ARC35, MRPS12, MRX15, COQ2, PET494, LYS9, BRE5, HPF1, GRE2, PEX11, RIB4, ARG8, VPS68, MCH4, YOL118C, MDY2, SHR5, YOL107W, TPT1, COQ3, SPO21, MSH2,
MPD2, ADH1, PHM7, ATG34, ATG19, SDH5, NBA1, INP54, MET22, MAM3, GPD2, ARG1, AIM39, GSH2, PEX15, PRE6, MSE1, OPI10, GAS5, MDM38, LAG2, IFM1, TLG2, ESC8, HTZ1,
SGT2, HSP10, STI1, CUE5, TMC1, VHS3, LPL1, CDC21, LPX1, TCB1, YVC1, LEU9, YOR111W, CIM1, RPT5, GCY1, PFY1, UBP2, CAT5, IAH1, ADE2, ORT1, YOR131C, IDH2, LSC1,
MRPL23, ATG40, ISN1, PUP1, PET123, DDP1, SEY1, DCS2, ALE1, HEM15, SER1, GSP2, TUF1, IES4, PEX27, SLK19, LIP5, BFR1, MRM1, GEP3, MGM1, SAS5, AIM41, MCT1, ODC2,
DSC3, HER1, MCP1, WTM1, MGE1, SRL1, TUM1, RPT4, RPN8, RBL2, PNT1, FSH3, HUA2, RDL1, RDL2, MPD1, YOR289W, MBF1, CPA1, PMT3, PRO2, MYO2, VMA4, MRS2, ALA1,
KRE5, TEA1, UBC11, PYK2, PUT4, MSC6, HAP5, PRE10, PIP2, GPB1, NUD1, ALD4, GDH1, PHR1, ERR2, SAM3, SAM4, MDL2, ACM1, YPL264C, FUM1, YPL261C, CUB1, CLN2, YPL247C,
HSP82, FAS2, USV1, CHP1, GRE1, FMP40, CBP3, PUS1, RKM1, PGC1, TPK2, OXR1, MIY2, NAB3, POS5, UIP4, CUP9, MRPL40, COX10, OYE3, SVS1, AIM44, PEP4, RRD2, ISU1,
ODC1, COX11, HHO1, RNY1, DBP1, MRP51, CAR1, SSE1, MSD1, FMP30, INA17, MGR2, MSY1, PNG1, SSU1, GLR1, GRX5, LEE1, CAM1, ISM1, YPL039W, SRL4, PHO85, SUV3, IRC15,
CIP1, MRPS16, RET3, NCR1, LSP1, AIM45, ICL2, YPR015C, AGC1, YME1, CSR2, HTS1, GLN1, VMA13, ERV2, MSF1, YPR053C, BRR1, YMC1, ISA2, LTP1, GRS2, MDM36, NVJ2, MRPL51,
PRE2, RPN7, DBF20, RGC1, CTR1, YLH47, YPR127W, ANT1, CTF4, TAZ1, ASN1, NCE102, NCA2, GPH1, RHO1, MRP2, MET16, YPR172W, DPB2, BET2, DPM1, GDB1, ATG13, QCR2, AQY1,
OPT2, YPR195C, BDH2, BDH1, GPB2, PEX22, GEM1, BOL3, BOL1, GCV3, CDC19, MTW1, FUN19, SNC1, SAW1, PSK1, NTG1, FUN14, ERP1, RFA1, SEN34, ADE1, MIX23, RTG3, SFT2,
ECM21, ATP1, BNA4, MAP2, MRP21, PET112, ATG8, ILS1, PRX1, KIP1, CMC2, SHP1, PTC3, SEC17, MOH1, EDE1, COR1, PRE7, MRPL16, POL12, RIB1, PET9, PIM1, POP8, LAA2,
ALK2, HIR1, SLA1, HTB2, ECM15, COQ1, UGA2, HHF1, HHT1, IPP1, YBR012C, GRX7, POA1, SCO2, ETR1, YBR027C, YPK3, CDS1, EDS1, PDX3, SCO1, ATP3, QDR3, TCM62, ZTA1,
FMP23, RFS1, YBR053C, YRO2, MRX18, AKL1, YBR062C, ECM2, BAP2, YBR071W, HSP26, RDH54, ECM33, UBC4, POL30, SRS2, GWT1, SIP4, ARG3, PRY1, SMC3, JEM1, PSF2, ARG2, YJL068C,
MPM1, MRPL8, BNA3, YHC3, IKS1, LOG1, PEP8, TDH1, AIM22, SDH9, MHP1, SNX4, KAR2, BET4, ECM19, LYS20, IMP21, LYS21, AAP1, BIO1, DPC13

RNA-seq analysis - WT vs TF Deletion (indirect evidence; Srinivasan 2020, PMID 33378328). Strain CEN.PK. Condition: YPD grown cells were pelleted and washed once with MM. Washed cells were shifted to MM+Met media and cells remained in this medium for ~1 hr. Transcription factor gene deletion. Genes positively regulated (1646):
YBR096W, YMC2, CMD1, YSA1, LYS2, CBP6, MRPL36, TPS1, VMA2, AGP2, YBR137W, ATG42, IRA1, ADH5, MRPS9, RTC2, ARA1, TOS1, TYR1, SSE2, NPL4, UMP1, ECM31, EHT1, FZO1,
MBA1, PGI1, LDH1, NGR1, MET8, SDS24, PDB1, MCX1, ROT2, OM14, SWC5, PBP2, ARC40, VVS1, ALG7, GPX2, ISW1, HIS7, ARO4, MRPS5, MTC4, RCF3, RIB5, RGD1, MIC12,
MRPL37, SDH8, HSM3, UBX7, RIF1, DPB3, SAF1, MRPL27, YBR284W, HAB1, APE3, MAL31, CHA1, MRC1, PRD1, APA1, KTA1, POF1, MGR1, PDI1, GLK1, GID7, ATG22, GRX1, LSB5,
HIS4, RNQ1, HBN1, AGP1, KCC4, NFS1, ILV6, STP22, MRPL32, YCP4, ADP1, PGK1, YCR023C, SLM5, RIM1, SYP1, IMG1, THR4, SED4, CPR4, IMG2, SOL2, ERS1, FUB1, PTC6,
AHC2, TRX3, TUP1, YCR085W, CSM1, ABP1, FIG2, KIN82, ADY3, GUD1, AIM6, PTP1, HO, FMP45, TIM22, GDH2, PRR2, YCX1, RTN2, MRPL11, MGT1, GGC1, ASF2, SEC31, SNF3,
VMA1, MRX19, PCL9, DLD2, UGA3, UGX2, SFA1, CDC9, DMO2, CMR1, ATG9, RPN5, COP1, YDL144C, ARF2, RDI1, CDC53, CDC48, YDL124W, YFH1, IWR1, TMA17, MSS2, QRI7, QRI1,
POL3, DUN1, GET3, BUG1, RPN6, PMT5, UBX3, YDL086W, NDE2, MDH3, YET3, IDP1, PEX19, PSA1, MCH1, PBP4, SLC1, KNH1, NPC2, FAD1, MTF2, SLM3, ARP2, MRX9, RTK1,
DIA3, GPD1, GPM2, OSH2, ERP3, GRX6, APC11, RPT2, ATP16, MCD1, NTH1, SNQ2, GCV1, ATG31, MIX14, PST2, MRH1, LYS14, ARO3, EHD3, KRS1, RSM10, BAP3, TPI1, PST1,
TGL2, UBC5, YDR061W, AIM7, DOS2, RAD55, PET100, VPS41, VTC5, UBC13, MSH6, BMH2, TVP15, TMS1, TMN2, TRS85, PDS1, MRX14, MRPL1, KIN1, INO2, YDR124W, SWF1, ARO1, YDR133C,
KGD2, NUM1, CPR1, HOM2, CWC15, CDC37, RSM24, UBC1, SDH4, CSN9, NVJ3, CCT6, MSS116, CBS2, SPC19, COQ4, AHA1, ADR1, HTB1, COX20, LYS4, FMN1, MRPL7, AMD2, PEX5,
YDR248C, CHL4, HSP78, YDR262W, MSW1, GLO2, YDR274C, MRX10, MGP12, INM2, MHR1, ATP5, GPI11, CPR5, PFU1, PIB1, IPK1, OMS1, MRPL35, SKP1, PEX3, UBX5, MRPS28, YDR341C, SVF1,
MRP1, TRR1, TRP4, GGA1, TFC6, YPR1, FRQ1, BCS1, ARO10, YRA1, COI1, NKP1, MUS81, CIN10, RVS167, SHE9, RPT3, URH1, MRP20, DYN2, SNX41, RPN9, CYM1, NPL3, PPN1,
TSA2, NHX1, MRPL28, UGO1, YDR476C, SNF1, DIG2, PHO8, VPS60, RIB3, PAC11, IZH1, MZM1, RSM28, ITR1, SAM2, GIN4, SMT3, SDH7, EMI1, SLF1, EMI2, GRH1, EUG1, FPR2,
CAB1, HSP31, YDR541C, AVT2, CAN1, CIN8, PRB1, AFG1, VMA8, RML2, FRD1, GLY1, YEF1, CYC7, UTR4, RAD23, SPF1, BUD16, GTT3, UBC8, GLC3, GCN4, IRC22, MNN1, PMI40,
FMP52, YER010C, PRE1, HEM14, AFG3, RPN3, PRO3, YAT2, CHO1, GAL83, CHZ1, YPT31, ZRG8, PHM8, HVG1, GLN3, MXR1, SAH1, ERG28, CAJ1, RSM18, HOM3, PIC2, HIS1, HMF1,
PET117, CEM1, GPP2, THO1, RGI1, ARG56, RNR1, ALD5, ICP55, YER079W, AIM9, SER3, ILV1, AIM10, PTC2, TRP2, MET6, PUP3, RAD51, AST2, SSA4, RTT105, AVT6, SCS2, YER121W,
YCK3, VFA1, RTR1, COX15, MAG1, DDI1, OXA1, GCG1, DNF1, ADK2, TMT1, BMH1, PDA1, FMP10, SNZ3, AQY3, FMP32, OTU1, LAM5, FET5, ACT1, YPT1, TUB2, RPO41, AGX1,
CAK1, CAF16, GAT1, YFL019C, LPD1, MDJ1, HSP12, WWM1, SMC1, BLM10, SEC4, YPI1, RPN11, YFH7, UBP6, MIC19, IGD1, CSS2, HIS2, ECO1, ERJ5, DUG1, MRX20, CNN1, BNA6,
KGD4, PRE4, RET2, RPN12, HXK1, IRC7, RMR1, ANK1, MTO1, SAP4, VID30, MTC3, SDT1, COG1, NIF3, MDM34, SIP2, SPT16, YGL204C, ARO8, EMP24, YIP4, DSD1, TPN1, STR3,
MND1, GTS1, ATG1, XRN1, RAD54, ARI1, AMS1, LYS5, PEX14, ARO2, MRF1, HUL5, SEC27, RSM23, MET13, NAB2, GPG1, COQ8, YGL118C, ARO5, SNF4, YGL114W, RMD9, VPS73, SEH1,
TOS8, VPS45, SPC105, MMS2, GUP1, HNM1, MNP1, SGF73, ALG2, MRH4, DUO1, PKP2, SDS23, RPT6, ALG13, HEM2, PNC1, CWH41, TRP5, PGD1, PIB2, JAC1, PDR1, ERG4, SCL1,
LEU1, PMC1, TFG2, NMA2, YGR017W, UGA1, DPC29, MSP1, ERV1, GSC2, ORM1, NQM1, RME1, TFC4, UFD1, FMP48, MCO32, MUP1, ADE6, COX18, VHT1, MRPL25, TWF1, TOM20, MRP13,
PIL1, CTT1, VAS1, ESP1, TEL2, PCP1, GTF1, CLB1, CLD1, YGR111W, SHY1, ASN2, PHB1, PRE9, VPS62, NAT2, CCM1, YGR153W, GTO1, CYS4, CHO2, RTS3, MRPS35, CLC1, MSM1,
YIP1, CBP4, PBP1, RNR4, TIM13, UBR1, TYS1, BUB1, CRH1, HIP1, PDX1, XKS1, FYV8, SNG1, PMT6, YGR201C, PCT1, YCH1, ADE3, CIR1, TRX2, RSM27, MRPL9, TOS2, PET54,
SMI1, PHB2, NAS6, MIC26, KEL2, PEX21, PFK1, LSC2, SOL4, PUP2, ENO1, COQ6, GND2, MTM1, RAD2, FOL2, HUA1, RNH70, CAB4, YOR1, BGL2, ERV29, MAL13, MAL11, CBP2,
MUP3, SBP1, GOS1, ECM29, WSC4, RIM101, YHL008C, YHL005C, MRP4, OSH7, STP2, SOD2, TDA3, DIA4, YSC84, ARG4, DED81, MAS2, THR1, RPN1, DAP2, YHI9, PUT2, RRF1, VMA10,
CPR2, FYV4, VMA22, PAN5, HTD2, QNS1, PPE1, PTC7, SAM35, NAM8, RTC3, YNG2, MSR1, KIC1, GRE3, TRR2, GGA2, CTM1, ERP5, YHR112C, APE4, COX23, TOM71, LSM12, CIA2,
ARP1, IGO2, ARO9, YHR138C, CRP1, MRPL6, PEX28, SPO16, RTT107, TDA11, PEX18, YAP1801, MPC2, SOL3, CDC23, MTG2, SPC97, ENO2, OYE2, YHR180W, GND1, MDM31, NVJ1, AIM18, RPN10,
SMN1, CSS1, YIL165C, NIT1, SUC2, COA1, UBP7, GUT2, VPR1, ATG32, AXL2, TPM2, OM45, KGD1, AYR1, SIM1, RPI1, HIS5, SDP1, HOS4, SEC24, PFK26, YIL102C, XBP1, YIL100W,
SGA1, FMC1, LYS12, RSM25, AVT7, AIM19, YIL086C, CAB2, YIL059C, VID28, BAR1, YIL014C-A, TIR3, DOT5, NAS2, CFD1, AIM21, IST3, PAN1, EGH1, MET28, MRS1, INA22, DCG1, DAL3,
LYS1, IRC24, HYR1, GTT1, REE1, PEX2, NCE101, ACO2, MBB1, ELO1, ATG36, GON7, ATP12, RFA3, CPS1, ERG20, YJL163C, FMP33, CIS3, SNA3, TIM17, YAK1, GLG2, AIM23, URA2,
ASF1, MDV1, PAM16, MEF2, PHS1, MRPL49, RNR2, BBC1, CCT8, CYR1, COX16, PRE3, MHO1, ILV3, BNA1, RBH2, RAV1, PET191, RAD26, VPS55, SSC1, UTR1, ISY1, CDC8, PTK2,
ARP3, OPI3, MOG1, CDC11, AIM24, EAF6, TMH11, YJR096W, YUH1, AIM25, RSM26, SOD1, CPA2, PXP2, NNF1, RSM7, STE24, ILM1, ATP2, IBA57, ENT3, STR2, MNS1, XPT1, MET5,
IML1, HOM6, YJR142W, BAT2, YJR154W, AAD10, SOR1, SRY1, OXP1, TRP3, UBA1, CBT1, EMC3, ADD66, EAP1, PTK1, YKT6, MIA40, MST1, SDS22, ACP1, FAS1, STE3, MRPL38, MRP49,
MCD4, PIR3, ELF1, APE2, RSM22, GPM1, NNR2, MCR1, SDH1, RPT1, MRP8, SDH3, MRPL31, CMC1, OCT1, PGM1, YPK1, OAC1, SBA1, APN1, RAD27, YKL107W, APE1, HSL1, CWP1,
YKL091C, MIF2, CYT2, MDH1, HOT13, VMA5, STB6, YKL069W, YNK1, YKL066W, YET1, FBA1, DEF1, CSE4, PRI2, UGP1, TUL1, YKL033W-A, YKL031W, MAE1, GPX1, SKA1, CDC16, ATP7, PUT3,
ARC19, CAP1, MRP17, DID4, VPS1, OSH6, MRPL13, FPT1, YPT52, YKR018C, VPS51, DID2, SPC34, GAP1, PLN1, FMP46, GLG1, OAF3, PAM17, CCP1, GPT2, MET1, YKR070W, DRE2, ECM4,
MSA2, MTD1, MRPL20, BAS1, SIR1, YCT1, YLL054C, COF1, YBT1, RNP1, SDH2, VPS13, UBI4, GPI13, FRA1, HSP104, SSA2, POM33, HIF1, SPA2, KNS1, DPS1, DNM1, PAM18, LOT6,
BRE2, UBR2, SNF7, AAT2, RAD5, NFG1, TRX1, PDC1, STU2, MLO50, EMA19, NRS1, SHM2, MEF1, XYL2, FMP25, SIC1, EMP46, ALT1, XDJ1, NYV1, CDC45, AHP1, HOG1, CFT2,
TML25, YLR126C, USB1, CKI1, PDC5, SLS1, GID11, YLR152C, YLR161W, MAS1, UPS2, TFS1, SAM1, TOS4, ATG26, PEX13, UPS1, NMT1, PBA1, COQ9, MSS51, QRI5, PNP1, ATG38, CPR6,
COA4, MSC3, CDC42, BNA5, TOP3, LIP2, CSC1, SYM1, CQD2, YLR257W, GSY2, HSP60, SEC22, DCS1, YCS4, RSO55, GUF1, COQ11, ECM38, EXG1, HRI1, YLR302C, MET17, ACO1, ATG39,
MRPL15, PEX30, VRP1, YLR345W, CIS1, DIC1, NIT3, TAL1, ILV5, ATG33, ADE13, STE11, SSQ1, ARC18, SEC61, CSR1, CTF3, NAM2, SMC6, REH1, CCW14, CTR3, URA4, RPN13, ATG17,
CRN1, CAR2, MRPL4, HMG2, YML131W, MSC1, PHO84, ATR1, COQ5, CUE4, TSL1, TAF13, VPS9, PRE8, ALO1, TUB1, CFF1, CPR3, WAR1, TCB3, DAK1, POB3, ITT1, AIM32, RSE1,
GSF2, SRC1, RAD52, RCF1, TSA1, ERV25, ERG6, YAP1, GLO1, YPT7, MIX17, AIM34, PLB2, CLU1, STB4, FMS1, MRPL3, CSI1, PEX12, YMR027W, EIS1, YET2, ARA2, CSM3, STV1,
SAM37, ARG7, SOV1, UBX4, ABF2, PDS5, CTF18, ADH3, SEG1, YTA12, YMR090W, AIP1, CTF13, SNO1, SNZ1, ATP25, YMR099C, PGM2, YKU80, SPG4, ILV2, HFD1, MGR3, ADE17, DPI35,
REC114, GID8, RIM11, FDO1, YIM1, AIM36, MRPS8, MME1, DDR48, FPY1, YMR181C, SSO2, ADD37, HSC82, MRPS17, GCV2, SGS1, SPG5, MRPL24, ICY1, YMR196W, VTI1, CLN1, TOM40, GAS3,
ESC1, ORA1, MTF1, COA6, GAD1, GTO3, MLO1, PET111, TPS3, YMR262W, PPA2, URA10, DSK2, PRM15, ATR2, DSS1, ABZ2, HER2, PRC1, LIP1, ADE4, YME2, UBP15, GLC8, TGL3,
PRE5, YMR315W, ADH6, PEX6, VNX1, ATP11, SKP2, ZIM17, STB1, MCK1, MRPS18, BXI1, TOS6, MRX6, MRPL10, HCH1, GOR1, TOF1, SEC2, IST1, YIF1, POL2, SIP3, MRPL17, ZWF1,
NAR1, LAP3, YTP1, URE2, POP1, ADE12, IES2, RRG9, VID27, YNL208W, SPS19, NNR1, YNL195C, YNL194C, MRPL19, NPR1, PBR1, RHO5, YNL179C, MRPL22, MDG1, APC1, PSD1, FMP41, SKO1,
BNI5, YGP1, CUZ1, PGA2, MEP2, SRV2, NAM9, FPR1, FYV6, TOM22, NRK1, SPC98, ESBP6, MRP35, TOM70, DMA2, YNL115C, LEU4, MET4, POL1, MIC27, RAS2, APP1, YPT53, SNN1,
END3, SAL1, PMS1, SWS2, TPM1, MSK1, LAT1, YDJ1, POR1, SFB2, YNL046W, COG6, YNL040W, IDH1, NCE103, SAM50, HEF3, SIS1, MRP7, HRB1, ATG3, LRO1, NRM1, ACC1, ATP23,
MRPL50, ABZ1, SOL1, ARC35, MRPS12, MRX15, COQ2, PET494, LYS9, BRE5, HPF1, GRE2, PEX11, RIB4, ARG8, VPS68, MCH4, YOL118C, MDY2, SHR5, YOL107W, TPT1, COQ3, SPO21, MSH2,
MPD2, ADH1, PHM7, ATG34, ATG19, SDH5, NBA1, INP54, MET22, MAM3, GPD2, ARG1, AIM39, GSH2, PEX15, PRE6, MSE1, OPI10, GAS5, MDM38, LAG2, IFM1, TLG2, ESC8, HTZ1,
SGT2, HSP10, STI1, CUE5, TMC1, VHS3, LPL1, CDC21, LPX1, TCB1, YVC1, LEU9, YOR111W, CIM1, RPT5, GCY1, PFY1, UBP2, CAT5, IAH1, ADE2, ORT1, YOR131C, IDH2, LSC1,
MRPL23, ATG40, ISN1, PUP1, PET123, DDP1, SEY1, DCS2, ALE1, HEM15, SER1, GSP2, TUF1, IES4, PEX27, SLK19, LIP5, BFR1, MRM1, GEP3, MGM1, SAS5, AIM41, MCT1, ODC2,
DSC3, HER1, MCP1, WTM1, MGE1, SRL1, TUM1, RPT4, RPN8, RBL2, PNT1, FSH3, HUA2, RDL1, RDL2, MPD1, YOR289W, MBF1, CPA1, PMT3, PRO2, MYO2, VMA4, MRS2, ALA1,
KRE5, TEA1, UBC11, PYK2, PUT4, MSC6, HAP5, PRE10, PIP2, GPB1, NUD1, ALD4, GDH1, PHR1, ERR2, SAM3, SAM4, MDL2, ACM1, YPL264C, FUM1, YPL261C, CUB1, CLN2, YPL247C,
HSP82, FAS2, USV1, CHP1, GRE1, FMP40, CBP3, PUS1, RKM1, PGC1, TPK2, OXR1, MIY2, NAB3, POS5, UIP4, CUP9, MRPL40, COX10, OYE3, SVS1, AIM44, PEP4, RRD2, ISU1,
ODC1, COX11, HHO1, RNY1, DBP1, MRP51, CAR1, SSE1, MSD1, FMP30, INA17, MGR2, MSY1, PNG1, SSU1, GLR1, GRX5, LEE1, CAM1, ISM1, YPL039W, SRL4, PHO85, SUV3, IRC15,
CIP1, MRPS16, RET3, NCR1, LSP1, AIM45, ICL2, YPR015C, AGC1, YME1, CSR2, HTS1, GLN1, VMA13, ERV2, MSF1, YPR053C, BRR1, YMC1, ISA2, LTP1, GRS2, MDM36, NVJ2, MRPL51,
PRE2, RPN7, DBF20, RGC1, CTR1, YLH47, YPR127W, ANT1, CTF4, TAZ1, ASN1, NCE102, NCA2, GPH1, RHO1, MRP2, MET16, YPR172W, DPB2, BET2, DPM1, GDB1, ATG13, QCR2, AQY1,
OPT2, YPR195C, BDH2, BDH1, GPB2, PEX22, GEM1, BOL3, BOL1, GCV3, CDC19, MTW1, FUN19, SNC1, SAW1, PSK1, NTG1, FUN14, ERP1, RFA1, SEN34, ADE1, MIX23, RTG3, SFT2,
ECM21, ATP1, BNA4, MAP2, MRP21, PET112, ATG8, ILS1, PRX1, KIP1, CMC2, SHP1, PTC3, SEC17, MOH1, EDE1, COR1, PRE7, MRPL16, POL12, RIB1, PET9, PIM1, POP8, LAA2,
ALK2, HIR1, SLA1, HTB2, ECM15, COQ1, UGA2, HHF1, HHT1, IPP1, YBR012C, GRX7, POA1, SCO2, ETR1, YBR027C, YPK3, CDS1, EDS1, PDX3, SCO1, ATP3, QDR3, TCM62, ZTA1,
FMP23, RFS1, YBR053C, YRO2, MRX18, AKL1, YBR062C, ECM2, BAP2, YBR071W, HSP26, RDH54, ECM33, UBC4, POL30, SRS2, GWT1, SIP4, ARG3, PRY1, SMC3, JEM1, PSF2, ARG2, YJL068C,
MPM1, MRPL8, BNA3, YHC3, IKS1, LOG1, PEP8, TDH1, AIM22, SDH9, MHP1, SNX4, KAR2, BET4, ECM19, LYS20, IMP21, LYS21, AAP1, BIO1, DPC13

RNA-seq analysis - WT vs TF Deletion (indirect evidence; Srinivasan 2020, PMID 33378328). Strain CEN.PK. Condition: Glucose medium - Overexpression media lacked leucine to ensure plasmid selection. The cultures were grown in glucose medium for 70 h. Genes positively regulated (1077):
SIF2, YMC2, VID24, SND3, LYS2, TEF2, GRS1, VMA2, MAK5, SUP45, ADH5, RTC2, RPB5, CNS1, TOS1, TYR1, UMP1, RPL21A, PGI1, SDS24, YBR220C, PDB1, MCX1, AAG1, YBR242W,
ENP1, HIS7, ARO4, TRS20, MTC4, RIB5, TAE1, MIC12, SHM1, REI1, EFM2, CTP1, KRR1, SPB1, APA1, MGR1, PDI1, HIS4, RNQ1, AGP1, ILV6, STP22, CIT2, ADY2, PGK1,
RBP95, HSP30, YCR023C, RIM1, RPS14A, ELO2, BUD23, RSC6, THR4, PWP2, YIH1, TAH1, RSA4, TUP1, YCR087C-A, FIG2, PHO13, SSB1, NOP6, NHP2, TRM8, GGC1, ARF1, VMA1, MRX19,
DLD2, GLT1, UGA3, SFA1, NRP1, FAP7, DMO2, SAS10, RPC53, NOP14, YDL144C, CCT4, BPL1, ARF2, RPP1B, EXP1, TRM3, GET3, SUB2, RPS16B, RPP1A, MDH3, RPL31A, IDP1, SYO1,
TSR1, MCH1, LHP1, KNH1, PRM7, DBP10, RTK1, GPM2, NOP1, RPT2, YRB1, SNQ2, RPL4B, FAL1, SES1, RPS11A, MRH1, LYS14, ARO3, KRS1, HEM13, BAP3, TPI1, UBC5, MAK21,
RPS13, RRP8, RRP1, RLI1, UBC13, ARX1, TRM1, DPB4, INO2, SWF1, ARO1, YDR133C, KGD2, GIR2, CPR1, RPA14, HOM2, ACL4, CWC15, TRM82, TAF10, SUP35, ATC1, SND1, CCT6,
RVB1, TCP1, RAD9, YDR222W, HTB1, ADK1, HEM1, RTN1, LYS4, AMD2, VHS1, HSP78, CIA1, PHM6, DPL1, SUR2, ATP5, BFR2, PRO1, GIC2, ASP1, UTP4, FCF1, YDR341C, HXT3,
SVF1, TRR1, TRP4, BCP1, ESF1, RPP2B, NKP1, ATO3, EFT2, UBA2, SXM1, UTP5, HPT1, RRP17, RPL12B, TIF35, NPL3, RPS17B, UTP6, GUK1, RMT2, RPL27B, JIP4, PHO8, RIB3,
IZH1, MZM1, PUF6, RPL37B, GNP1, CAB1, HSP31, YDR541C, CAN1, POL5, FRD1, GLY1, GDA1, RAD23, HYP2, BUD16, SNU13, GCN4, NOP16, PMI40, FMP52, NUG1, NTF2, PRO3, YAT2,
GCD11, MIG3, ARB1, GLN3, SAH1, TPA1, HOM3, HIS1, HMF1, FCY21, VHR2, ICL1, ARG56, VTC1, ALD5, ICP55, SER3, UTP7, ILV1, PTC2, TRP2, RPS8B, KAP123, SCS2, NSA2,
LCP5, VFA1, RPS26B, SPI1, MYG1, PAB1, GRX4, TMT1, PDA1, FMP32, SEC53, ACT1, TUB2, AGX1, CAF16, BUD27, FRS2, LPD1, WWM1, VTC2, SPB4, LOC1, HIS2, DUG1, BNA6,
KGD4, RET2, IRC7, HXK2, RAI1, GUS1, MTO1, ADE57, SDT1, COG1, NIF3, MDM34, CLG1, NCS6, POX1, ARO8, EMP24, GCN1, COX4, TPN1, YGL185C, ATG1, TOS3, ROK1, SUA5,
PEX14, INO80, ARO2, RPL9A, SEC27, RPL1B, MET13, RPS2, PRP43, YGL118C, ARO5, YGL114W, NSA1, ARC1, RPL28, LSG1, SRM1, NUP145, DBP3, SGF73, PKP2, SDS23, OLE1, RPT6, DST1,
RPL24A, CGR1, TRP5, PGD1, PIB2, PUF4, PMA1, EFM5, YGR017W, ERV1, GSC2, FMP48, ADE6, VHT1, YGR067C, PAC10, YGR079W, SLX9, TOM20, GCD2, UTP22, DRN1, VAS1, RRP46, NOP7,
CLD1, NUP57, MEP1, PPT1, ASN2, UTP8, SYF2, PRE9, ENP2, RPL24B, MTR3, NSR1, RTS3, TIF4631, YIP1, RBG2, RNR4, TYS1, HGH1, HIP1, PDX1, SKI6, SNG1, ELP2, CIR1,
YGR210C, ZPR1, SMI1, YHB1, PEX21, PFK1, SDA1, ENO1, MES1, FOL2, EFG1, SCW4, PXR1, ZUO1, BIO2, MAL13, EFM1, RPL8A, OCA5, RIM101, RPS20, OTU2, PRS3, STE20, RPL27A,
ARD1, ARG4, DED81, YHR020W, RPS27B, MAS2, THR1, YHI9, ERC1, YHR033W, BCD1, INM1, FSH1, CIC1, SSZ1, RRP3, SSF1, DYS1, RRP4, TRM5, ERG7, LRP1, RPF1, GAR1, HXT4,
HXT1, CIA2, FUR1, SPL2, RPL42B, DSE2, IMP3, YAP1801, MPC2, SOL3, DBP8, NMD3, ENO2, OYE2, GND1, IKI1, EGD2, UTP9, RIX1, CSS1, MCM10, CCT2, RPL16A, RRT14, SIM1,
HIS5, HPM1, BMT5, LYS12, YIL092W, UTP25, CAB2, YIL059C, TIR3, CFD1, IST3, PAN1, SQT1, YVH1, DAL2, DCG1, DAL3, LYS1, NRE1, REE1, NUC1, ACO2, PHO90, RPS22A, RPL39,
GON7, RPL17B, ERG20, CIS3, INO1, RPA34, TIM17, TIF2, URA2, GCD14, ALB1, RPE1, CCT7, UTP10, SAP185, RNR2, CCT3, VTC4, NOP9, CCT8, PRE3, MPP10, SUI2, TMA22, ILV3,
ESS1, BNA1, RAD26, URB2, ANB1, CYC1, RPA12, CCT5, LIA1, NPA3, MIR1, RPL43B, SFC1, JJJ3, SOD1, ADO1, CPA2, PXP2, NNF1, JHD2, ATP2, IBA57, RPS5, STR2, TTI2,
PMT4, MGM101, DAL5, YJR154W, SRY1, URA1, TRP3, UBA1, ADD66, LOS1, EAP1, DPH2, FAT3, FAS1, PRS1, RPL17A, EBP2, ELF1, RPS27A, GPM1, SDH1, RPT1, LTV1, SDH3, KTI12,
UTP11, HOT13, RRP14, TEF4, VMA5, DHR2, NUP100, FBA1, TMA19, OAR1, PHD1, YKL033W-A, MAE1, SKA1, MAK11, ATP7, PUT3, URB1, MRT4, RPL14A, AUR1, RPC37, GCN3, CAF4, GAP1,
UTH1, SHB17, UIP5, PLN1, TRM2, GLG1, TIF1, UTP30, LAS1, DRE2, SIS2, YKR075C, TRZ1, RPF2, NUP133, PRP16, SRP40, RPL40B, PCK1, BAS1, YBT1, GRC3, RIX7, ISA1, HIF1,
DPS1, SOF1, DRS1, NOC3, CMS1, RLP24, MEU1, IZH3, AAT2, PDC1, FCF2, NRS1, MNL2, FRS1, RPL22A, BMT6, SND2, FYV7, RFU1, BUD20, RPL10, EMP70, REA1, CCW12, DIP2,
PDC5, RRN5, STM1, YLR152C, ACS2, RPS31, UPS2, DPH5, CBF5, RPL37A, EMG1, HCR1, UPS1, PWP1, NOP56, PBA1, CCC1, RSA3, UTP13, BNA5, GPN3, MAP1, YEF3, DBP9, CTS1,
RPS30A, GCD7, GSP1, ACO1, STT4, NMA1, NUP2, SGD1, RPP0, RPL26A, TAL1, ILV5, ADE13, RPS22B, ELO3, FBP1, REH1, STE23, CCW14, DUS3, RPL31B, UTP21, INA1, YLR419W, URA4,
TSR2, MRPL4, RPS1A, RPL6B, FPR4, LEU3, YML131W, ERO1, PGA3, PHO84, ATR1, URA5, VPS9, YML096W, GIM5, UTP14, RPM2, TUB1, YML082W, DUS1, CPR3, WAR1, FPR3, RPL6A, RPS1B,
APT1, TRM9, BUD22, STB4, ARG80, ERB1, ARG7, ADH3, VBA1, UTP15, SNO1, SNZ1, ILV2, RPL15B, PKR1, STO1, ECM16, RRB1, GAT2, RPS16A, NDE1, TIF34, RPL36A, ICY1, GAS3,
GUA1, RRP5, RNT1, YHM2, ZRC1, FAA4, GTO3, TRM732, TIF11, TMA23, SCS7, DSK2, HAS1, ADH2, GAS1, PSE1, NIP1, UPA2, ELP6, ADH6, EMW1, SKP2, KRI1, RPS19B, RPL18B,

Systematic name: YEL009C
Product: amino acid starvation-responsive transcription factor GCN4
